Organism: Rhodopseudomonas palustris (strain TIE-1)

Sub-pathway: lipid IV(A) from (3R)-3-hydroxytetradecanoyl-[acyl-carrier-protein] and UDP-N-acetyl-alpha-D-glucosamine
Step 6 of 6: Tetraacyldisaccharide 4'-kinase, gene lpxK (Rpal_1350), UniProt B3QIG6, EC 2.7.1.130
  a lipid A disaccharide + ATP = a lipid IVA + ADP + H(+) [RHEA:67840]
  Function: Transfers the gamma-phosphate of ATP to the 4'-position of a tetraacyldisaccharide 1-phosphate intermediate (termed DS-1-P) to form tetraacyldisaccharide 1,4'-bis-phosphate (lipid IVA).
  Evidence for the pathway: by sequence model

Pathway: lipid IV(A) biosynthesis (glycolipid biosynthesis) in Rhodopseudomonas palustris (strain TIE-1).
